A KEGG ortholog group

[Functional classification]
- KEGG Orthology (KO) > Not Included in Pathway or Brite > Unclassified: metabolism > Enzymes with EC numbers
- Enzymes > 6. Ligases > 6.4  Forming carbon-carbon bonds > 6.4.1  Ligases that form carbon-carbon bonds (only sub-subclass identified to date) > 6.4.1.7  2-oxoglutarate carboxylase

This ortholog is 2-oxoglutarate carboxylase small subunit.
KEGG ortholog K20141
Symbol: cfiB
EC: 6.4.1.7

[Cross-references]
- COG: COG0439
- GO: 0034029

[References]
- Aoshima M and Igarashi Y. A novel oxalosuccinate-forming enzyme involved in the reductive carboxylation of 2-oxoglutarate in Hydrogenobacter thermophilus TK-6. Mol Microbiol 62:748-59 (2006) doi:10.1111/j.1365-2958.2006.05399.x
